Tetrahydrofolate biosynthesis in Neisseria meningitidis serogroup C

Class: Cofactor biosynthesis

Sub-pathway: 7,8-dihydrofolate from 2-amino-4-hydroxy-6-hydroxymethyl-7,8-dihydropteridine diphosphate and 4-aminobenzoate
Step 1 of 2: Dihydropteroate synthase, gene folP, UniProt P57696, EC 2.5.1.15
  (7,8-dihydropterin-6-yl)methyl diphosphate + 4-aminobenzoate = 7,8-dihydropteroate + diphosphate [RHEA:19949]
  Cofactors: Mg(2+)
